Pathway: chlorophyll biosynthesis (light-independent)
Organism: Synechocystis sp. (strain ATCC 27184 / PCC 6803 / Kazusa)

Class: Porphyrin-containing compound metabolism

Member: Magnesium-protoporphyrin IX monomethyl ester [oxidative] cyclase 1, gene acsF1 (sll1214), UniProt P72584, EC 1.14.13.81
  Mg-protoporphyrin IX 13-monomethyl ester + 3 NADPH + 3 O2 + 2 H(+) = 3,8-divinyl protochlorophyllide a + 3 NADP(+) + 5 H2O [RHEA:33235]
  Cofactors: Fe cation
  Evidence for the pathway: by sequence model
Member: Magnesium-protoporphyrin IX monomethyl ester [oxidative] cyclase 2, gene acsF2 (sll1874), UniProt P74134, EC 1.14.13.81
  Mg-protoporphyrin IX 13-monomethyl ester + 3 NADPH + 3 O2 + 2 H(+) = 3,8-divinyl protochlorophyllide a + 3 NADP(+) + 5 H2O [RHEA:33235]
  Cofactors: Fe cation
  Function: Catalyzes the formation of the isocyclic ring in chlorophyll biosynthesis. Mediates the cyclase reaction, which results in the formation of divinylprotochlorophyllide (Pchlide) characteristic of all chlorophylls from magnesium-protoporphyrin IX 13-monomethyl ester (MgPMME).
  Evidence for the pathway: by sequence model
Member: Light-independent protochlorophyllide reductase subunit B, gene chlB (slr0772), UniProt Q55607, EC 1.3.7.7
  chlorophyllide a + oxidized 2[4Fe-4S]-[ferredoxin] + 2 ADP + 2 phosphate = protochlorophyllide a + reduced 2[4Fe-4S]-[ferredoxin] + 2 ATP + 2 H2O [RHEA:28202]
  Cofactors: [4Fe-4S] cluster
  Function: Component of the dark-operative protochlorophyllide reductase (DPOR) that uses Mg-ATP and reduced ferredoxin to reduce ring D of protochlorophyllide (Pchlide) to form chlorophyllide a (Chlide). This reaction is light-independent. The NB-protein (ChlN-ChlB) is the catalytic component of the complex.
  Evidence for the pathway: by sequence model
Member: Light-independent protochlorophyllide reductase iron-sulfur ATP-binding protein, gene chlL (slr0749), UniProt P28373, EC 1.3.7.7
  chlorophyllide a + oxidized 2[4Fe-4S]-[ferredoxin] + 2 ADP + 2 phosphate = protochlorophyllide a + reduced 2[4Fe-4S]-[ferredoxin] + 2 ATP + 2 H2O [RHEA:28202]
  Cofactors: [4Fe-4S] cluster
  Evidence for the pathway: by sequence model
Member: Magnesium-protoporphyrin O-methyltransferase, gene chlM (slr0525), UniProt Q55467, EC 2.1.1.11
  Mg-protoporphyrin IX + S-adenosyl-L-methionine = Mg-protoporphyrin IX 13-monomethyl ester + S-adenosyl-L-homocysteine [RHEA:17809]
  Function: Converts Mg-protoporphyrin IX to Mg-protoporphyrin IX methylester using S-adenosyl-L-methionine as a cofactor.
Member: Light-independent protochlorophyllide reductase subunit N, gene chlN (slr0750), UniProt P28372, EC 1.3.7.7
  chlorophyllide a + oxidized 2[4Fe-4S]-[ferredoxin] + 2 ADP + 2 phosphate = protochlorophyllide a + reduced 2[4Fe-4S]-[ferredoxin] + 2 ATP + 2 H2O [RHEA:28202]
  Cofactors: [4Fe-4S] cluster
  Evidence for the pathway: by sequence model
